Network: Cytomatrix at the active zone (CAZ) protein complex
KEGG network element N01856, Homo sapiens
Type: Reference

Definition:
PCLO+BSN == ERC2 == RIMS1 == UNC13A,UNC13B,UNC13C == RAB3A,STX1A

Steps:
(1) PCLO+BSN forms a complex with ERC2.
(2) ERC2 forms a complex with RIMS1.
(3) RIMS1 forms a complex with UNC13A,UNC13B,UNC13C.
(4) UNC13A,UNC13B,UNC13C forms a complex with RAB3A,STX1A.

Genes:
  PCLO; piccolo presynaptic cytomatrix protein (GeneID 27445)
  BSN; bassoon presynaptic cytomatrix protein (GeneID 8927)
  ERC2; ELKS/RAB6-interacting/CAST family member 2 (GeneID 26059)
  RIMS1; regulating synaptic membrane exocytosis 1 (GeneID 22999)
  UNC13A; unc-13 homolog A (GeneID 23025)
  UNC13B; unc-13 homolog B (GeneID 10497)
  UNC13C; unc-13 homolog C (GeneID 440279)
  RAB3A; RAB3A, member RAS oncogene family (GeneID 5864)
  STX1A; syntaxin 1A (GeneID 6804)

Network maps:
  Cytoskeleton in neurons (nt06541)

References:
  Hida Y and Ohtsuka T. CAST and ELKS proteins: structural and functional determinants of the presynaptic active zone. J Biochem 148:131-7 (2010) doi:10.1093/jb/mvq065
  Gundelfinger ED et al. Role of Bassoon and Piccolo in Assembly and Molecular Organization of the Active Zone. Front Synaptic Neurosci 7:19 (2015) doi:10.3389/fnsyn.2015.00019
